Ticlopidine
Rattus norvegicus, Comparative Toxicogenomics Database, MeSH D013988

Ticlopidine results in decreased expression of mRNA:
- Abcb11, Slc10a1, Slco1a1 (PMID 27765674)

Ticlopidine results in increased expression of mRNA:
- Abcc2, Abcc3, Abcc4 (PMID 27765674)

Ticlopidine results in increased expression of protein:
- Col18a1 (PMID 11353854)
